HSPA8P11 (Homo sapiens): relations recorded in Comparative Toxicogenomics Database

HSPA8P11 is affected by aristolochic acid A [PMID 33212167].